Automatic matches of the figure's words to Homo sapiens gene names (unchecked): GSDMD, HMGB1, GSDMC, GSDME, GZMB, GZMA, GSDMB

Caption: Schematic illustration of the different pyroptosis pathways. At present, there are mainly four distinct signaling pathways that have been identified to induce pyroptosis, including the classical caspase 1‐dependent pathway, which depend on the inflammasomes, nonclassical caspase 4/5/11‐dependent pathway, caspase 3/caspase 8‐mediated pathway, and granzymes‐mediated pathway. DAMP, danger‐associated molecular patterns; PAMP, pathogen‐associated molecular patterns; LPS, lipopolysaccharide; IL‐1β, interleukin‐1β; IL‐18, interleukin‐18; LDH, lactate dehydrogenase; HMGB1, high mobility group box 1; GZMA, granzyme A; GZMB, granzyme B; GBP, guanylate‐binding proteins; TNF, tumor necrosis factor; IFN‐γ, interferon‐γ; IFNGR, IFN‐gamma receptor; Cyc‐c, cytochrome c; NK, natural killer cells; CTL, cytotoxic T lymphocytes.
Paper: Pyroptosis and inflammasomes in cancer and inflammation. Jie‐Lin Wang, et al. MedComm (2020). 2023 Oct;4(5):e374. PMC10518439, F2
Pathway figure: Pyroptosis and inflammasomes in cancer and inflammation
